Organism: Cercocebus atys (Sooty mangabey) (Cercocebus torquatus atys)

Member: TNF receptor-associated factor 6, gene TRAF6, UniProt B6CJY4, EC 2.3.2.27
  S-ubiquitinyl-[E2 ubiquitin-conjugating enzyme]-L-cysteine + [acceptor protein]-L-lysine = [E2 ubiquitin-conjugating enzyme]-L-cysteine + N(6)-ubiquitinyl-[acceptor protein]-L-lysine.
  Location: Cytoplasm. Cytoplasm, cell cortex. Nucleus. Lipid droplet
  Function: E3 ubiquitin ligase that, together with UBE2N and UBE2V1, mediates the synthesis of 'Lys-63'-linked-polyubiquitin chains conjugated to proteins, such as ECSIT, IKBKG, IRAK1, AKT1 and AKT2. Also mediates ubiquitination of free/unanchored polyubiquitin chain that leads to MAP3K7 activation. Leads to the activation of NF-kappa-B and JUN (By similarity). Seems to also play a role in dendritic cells (DCs) maturation and/or activation (By similarity). Represses c-Myb-mediated transactivation, in B-lymphocytes. Adapter protein that seems to play a role in signal transduction initiated via TNF receptor, IL-1 receptor and IL-17 receptor (By similarity). Regulates osteoclast differentiation by mediating the activation of adapter protein complex 1 (AP-1) and NF-kappa-B, in response to RANK-L stimulation (By similarity). Together with MAP3K8, mediates CD40 signals that activate ERK in B-cells and macrophages, and thus may play a role in the regulation of immunoglobulin production (By similarity). Acts as a regulator of the JNK and NF-kappa-B signaling pathways by initiating assembly of heterotypic 'Lys-63'-/'Lys-48'-linked branched ubiquitin chains that are then recognized by TAB2: TRAF6 catalyzes initial 'Lys-63'-linked-polyubiquitin chains that are then branched via 'Lys-48'-linked polyubiquitin by HUWE1. 'Lys-63'-/'Lys-48'-linked branched ubiquitin chains protect 'Lys-63'-linkages from CYLD deubiquitination. Also participates in the TCR signaling by ubiquitinating LAT (By similarity).
  Evidence for the pathway: by similarity

Pathway: protein ubiquitination (protein modification) in Cercocebus atys (Sooty mangabey) (Cercocebus torquatus atys).
